Organism: Danio rerio (Zebrafish) (Brachydanio rerio)

Member: UbiA prenyltransferase domain-containing protein 1, gene ubiad1, UniProt E7FB98, EC 2.5.1.-, 2.5.1.39
  menadiol + (2E,6E,10E)-geranylgeranyl diphosphate => menaquinol-4 + diphosphate [RHEA:74083]
  all-trans-decaprenyl diphosphate + 4-hydroxybenzoate => 4-hydroxy-3-(all-trans-decaprenyl)benzoate + diphosphate [RHEA:44564] PMID:23374346
  Location: Endoplasmic reticulum membrane; Multi-pass membrane protein. Golgi apparatus membrane; Multi-pass membrane protein. Mitochondrion membrane; Multi-pass membrane protein
  Evidence for the pathway: by similarity

Pathway: menaquinone biosynthesis (quinol/quinone metabolism) in Danio rerio (Zebrafish) (Brachydanio rerio).
